Ceramide synthase (Ceramide synthase subunit LIP1, LIP1, UniProt A6ZN14)

Organism: Saccharomyces cerevisiae YJM789

Function
Component of the ceramide synthase complex required for synthesis of ceramides.

Reactions catalysed
Phytosphingosine + Hexacosanoyl-CoA  => Hydrogen Ion + Coenzyme A + N-hexacosanoyl-C20-4-hydroxysphinganine
Phytosphingosine + Tetracosanoyl-CoA   => Hydrogen Ion + Coenzyme A + N-tetracosanoylphytosphingosine
Phytosphingosine + Docosanoyl-CoA => Hydrogen Ion + Coenzyme A + N-docosanoyl-4-hydroxysphinganine
Stearoyl-CoA + Phytosphingosine => Coenzyme A + Hydrogen Ion + N-stearoylphytosphingosine
Eicosanoyl-CoA + Phytosphingosine => Hydrogen Ion + Coenzyme A + N-icosanoylphytosphingosine